pyruvate fermentation to acetate and lactate I in Zea mays
Subsystem of Published model iRS1563, a genome-scale metabolic model of Zea mays. It holds 2 reactions and 1 gene.
The model file names no subsystems; reactions are grouped by the subsystem or pathway that their identifiers have in BiGG, VMH, KEGG or MetaCyc, so a group may be only a fragment of its pathway.

- NAD+ + CoA + Pyruvate => NADH + CO2 + Acetyl-CoA in the mitochondrion. pyruvate:NAD+ 2-oxidoreductase (CoA-acetylating); pyruvate dehydrogenase complex, encoded by LOC103651512 [GRMZM2G061990].
- NAD+ + CoA + Pyruvate => NADH + CO2 + Acetyl-CoA in the plastid. pyruvate:NAD+ 2-oxidoreductase (CoA-acetylating); pyruvate dehydrogenase complex, encoded by LOC103651512 [GRMZM2G061990].